Organism: Homo sapiens
Source: UniProt keyword, keyword

Members (50):
ADGRB1, BTBD1, CAVIN4, CD164, CENPF, CHD2, COL19A1, COPRS, CSRP3, DPF3, EID2, EID2B, FLNB, FOXK1, FOXO4, FRG1, FXR1, HDGFL2, ID3, ITGB1, KMT5B, LBX1, MEGF10, MRTFB, MUSTN1, MYF5, MYF6, MYMK, MYMX, MYOD1, MYOG, NPHS1, OR10J5, PAX3, PAX7, PAXBP1, PRR14, RIPOR2, SIRT1, SRPK3, TCF23, TMEM182, TWIST1, UNC45A, UNC45B, USP2, VAMP5, XBP1, ZFHX3, ZNF609

Category: Myogenesis